Candidate Homo sapiens genes, from OCR of the figure and alias matching: CP, AN, ADAR, ADA

Caption: A plant reactome pathway: Abscisic acid biosynthesis and mediated signalling with the differential expression profiles for the DEGs linked to the specific components of the pathway indicating an upregulated production of ABA while highlighted the downregulation of SnRK2s mediated phosphorylation of (ABFs/AREBs) protein in IRGC 128442 versus PR126 (10DAS)
Paper: Deciphering Regulatory Networks Governing Seedling Emergence in Deep-Sown Direct-Seeded Rice Cultivation. Jasneet Singh, et al. Rice (N Y). 2025;18(NA). PMC11806174, F3
Pathway figure: Deciphering Regulatory Networks Governing Seedling Emergence in Deep-Sown Direct-Seeded Rice Cultivation
